# Alveolar epithelium
Organism: Homo sapiens
Source: UniProt tissue, tissue

Members (3):
- PDPN, PLA2G3, SCGB3A1